Caption: C3G participates in the second wave of Rap1 activation induced by thrombin, which leads to its activation by phosphorylation at Tyr504 through the PKC-Src pathway. C3G phosphorylation is also regulated by ERKs and p38 MAPKs: ERKs inhibit the Shp2 tyrosine phosphatase, allowing C3G phosphorylation, and both MAPKs control the production of TXA2. C3G, via Rap1-dependent and -independent mechanisms, regulates TXA2synthesis through a negative feedback loop involving the inhibition of cPLA2. PLC: phospholipase C; DAG: diacylglycerol; AA: arachidonic acid; TXA2: thromboxane A2; TXA2R: TXA2 receptor; cPLA2: cytosolic phospholipase A2; BIS: bisindolylmaleimide, an inhibitor of PKC; PP2: a Src inhibitor; wortmannin: a PI3K inhibitor; SHP099: a Shp2 inhibitor; U0126: an ERK inhibitor; SB203580: a p38α/β MAPK inhibitor; aspirin: a cyclooxygenase inhibitor. Dashed gray lines indicate a hypothetical Rap1-dependent pathway that could regulate the activation of ERKs and p38 MAPKs.
Paper: C3G contributes to platelet activation and aggregation by regulating major signaling pathways. Sara Gutiérrez-Herrero, et al. Signal Transduct Target Ther. 2020;5:29. PMC7109025, F8
Pathway figure: C3G contributes to platelet activation and aggregation by regulating major signaling pathways
